ATX-LPA Receptor Axis in Inflammation and Cancer
ATX-LPA Receptor Axis in Inflammation and Cancer. Shuying Liu, et al. Cell Cycle. ;8(22):3695-3701. PMC4166520, F1

ATX hydrolyzes lysophospholipids, in particular lysophosphatidylcholine (LPC), to produce bioactive LPA. Newly produced LPA acts on its own GPCRs via at least three distinct classes of heterotrimeric G proteins — Gq, Gi and G12/13 activating multiple downstream pathways and evoke its biological effects, including RAS-ERK pathway through Gi and Gq; PI3K-AKT pathway through Gi; PKC –GSK30β – β-catenin pathway through Gq (and /or Gi); Rho-CDC42 pathway through G12/13; Src-Stat pathway through Gi, which induce expression and activation of multiple transcriptors including STAT3, NF-κB, ATF-2, which induce cell proliferation and production of cytokines. The cytokines bind to their receptors inducing Stat 3 and 5 production and activation.

Candidate Homo sapiens genes, from OCR of the figure and alias matching: LPA, SI, RHOA, CDCA2
Candidate Mus musculus genes, from OCR of the figure and alias matching: ras, Rhoa, Cdca2, te
